Variant: EVI1 overexpression
KEGG variant 2122v1, Homo sapiens
Type: 
Gene: MECOM  MDS1 and EVI1 complex locus

Variations:
  overexpression

Networks:
  TGFB signaling (cancer) (nt06218)
  Chronic myeloid leukemia (nt06276)

Diseases:
  Chronic myeloid leukemia (H00004)

References:
  Mitani K. Molecular mechanisms of leukemogenesis by AML1/EVI-1. Oncogene 23:4263-9 (2004) doi:10.1038/sj.onc.1207777
  Dong M and Blobe GC. Role of transforming growth factor-beta in hematologic malignancies. Blood 107:4589-96 (2006) doi:10.1182/blood-2005-10-4169
